maltose ABC transporter

Organism: Escherichia coli K-12

Subunits:
Maltose/maltodextrin import ATP-binding protein MalK (malK, UniProt P68187), 2 copies, EC 3.6.3.19. Involved in nucleotide binding. Part of the ABC transporter complex MalEFGK involved in maltose/maltodextrin import. Responsible for energy coupling to the transport system.
Maltose transport system permease protein malF (malF, UniProt P02916). Involved in transporter activity. Part of the binding-protein-dependent transport system for maltose; probably responsible for the translocation of the substrate across the membrane.
Maltose transport system permease protein malG (malG, UniProt P68183). Involved in transporter activity. Part of the binding-protein-dependent transport system for maltose; probably responsible for the translocation of the substrate across the membrane.
Maltose-binding periplasmic protein (malE, UniProt P0AEX9). Involved in maltose transmembrane transporter activity. Involved in the high-affinity maltose membrane transport system malEFGK. Initial receptor for the active transport of and chemotaxis toward maltooligosaccharides.

Transport:
Maltotetraose [Periplasmic Space] + Adenosine triphosphate [Cytosol] + Water [Cytosol] => Maltotetraose [Cytosol] + Phosphate [Cytosol] + Hydrogen Ion [Cytosol] + Adenosine diphosphate [Cytosol]; enzyme in Inner Membrane
Maltotriose [Periplasmic Space] + Adenosine triphosphate [Cytosol] + Water [Cytosol] => Adenosine diphosphate [Cytosol] + Phosphate [Cytosol] + Hydrogen Ion [Cytosol] + Maltotriose [Cytosol]; enzyme in Inner Membrane
D-Maltose [Periplasmic Space] + Adenosine triphosphate [Cytosol] + Water [Cytosol] => D-Maltose [Cytosol] + Phosphate [Cytosol] + Hydrogen Ion [Cytosol] + Adenosine diphosphate [Cytosol]; enzyme in Inner Membrane